Organism: Shewanella piezotolerans (strain WP3 / JCM 13877)

Member: D-alanine--D-alanine ligase, gene ddl (swp_2771), UniProt B8CMV8, EC 6.3.2.4
  2 D-alanine + ATP = D-alanyl-D-alanine + ADP + phosphate + H(+) [RHEA:11224]
  Cofactors: Mg(2+), Mn(2+)
  Location: Cytoplasm
  Evidence for the pathway: by sequence model
Member: Phospho-N-acetylmuramoyl-pentapeptide-transferase, gene mraY (swp_2228), UniProt B8CNK8, EC 2.7.8.13
  UDP-N-acetyl-alpha-D-muramoyl-L-alanyl-gamma-D-glutamyl-meso-2,6-diaminopimeloyl-D-alanyl-D-alanine + di-trans,octa-cis-undecaprenyl phosphate = di-trans,octa-cis-undecaprenyl diphospho-N-acetyl-alpha-D-muramoyl-L-alanyl-D-glutamyl-meso-2,6-diaminopimeloyl-D-alanyl-D-alanine + UMP [RHEA:28386]
  Cofactors: Mg(2+)
  Location: Cell inner membrane; Multi-pass membrane protein
  Function: Catalyzes the initial step of the lipid cycle reactions in the biosynthesis of the cell wall peptidoglycan: transfers peptidoglycan precursor phospho-MurNAc-pentapeptide from UDP-MurNAc-pentapeptide onto the lipid carrier undecaprenyl phosphate, yielding undecaprenyl-pyrophosphoryl-MurNAc-pentapeptide, known as lipid I.
  Evidence for the pathway: by sequence model
Member: UDP-N-acetylglucosamine 1-carboxyvinyltransferase, gene murA (swp_0690), UniProt B8CIN2, EC 2.5.1.7
  phosphoenolpyruvate + UDP-N-acetyl-alpha-D-glucosamine = UDP-N-acetyl-3-O-(1-carboxyvinyl)-alpha-D-glucosamine + phosphate [RHEA:18681]
  Location: Cytoplasm
  Evidence for the pathway: by sequence model
Member: UDP-N-acetylmuramate--L-alanine ligase, gene murC (swp_2232), UniProt B8CNL2, EC 6.3.2.8
  UDP-N-acetyl-alpha-D-muramate + L-alanine + ATP = UDP-N-acetyl-alpha-D-muramoyl-L-alanine + ADP + phosphate + H(+) [RHEA:23372]
  Location: Cytoplasm
  Evidence for the pathway: by sequence model
Member: UDP-N-acetylglucosamine--N-acetylmuramyl-(pentapeptide) pyrophosphoryl-undecaprenol N-acetylglucosamine transferase, gene murG (swp_2231), UniProt B8CNL1, EC 2.4.1.227
  di-trans,octa-cis-undecaprenyl diphospho-N-acetyl-alpha-D-muramoyl-L-alanyl-D-glutamyl-meso-2,6-diaminopimeloyl-D-alanyl-D-alanine + UDP-N-acetyl-alpha-D-glucosamine = di-trans,octa-cis-undecaprenyl diphospho-[N-acetyl-alpha-D-glucosaminyl-(1->4)]-N-acetyl-alpha-D-muramoyl-L-alanyl-D-glutamyl-meso-2,6-diaminopimeloyl-D-alanyl-D-alanine + UDP + H(+) [RHEA:31227]
  Location: Cell inner membrane; Peripheral membrane protein; Cytoplasmic side
  Evidence for the pathway: by sequence model
Member: Glutamate racemase, gene murI (swp_0207), UniProt B8CH57, EC 5.1.1.3
  L-glutamate = D-glutamate [RHEA:12813]
  Function: Provides the (R)-glutamate required for cell wall biosynthesis.
  Evidence for the pathway: by sequence model

Pathway: peptidoglycan biosynthesis (cell wall biogenesis) in Shewanella piezotolerans (strain WP3 / JCM 13877).
